# chondroitin-D-glucuronate 5-epimerase
KEGG reaction R04104

## Equation
Chondroitin <=> Dermatan

## Compounds
* Chondroitin (C00401, (C14H21NO11)n)
* Dermatan (C01490, (C14H21NO11)n)

## Substrate-product pairs
* Chondroitin / Dermatan (RC01080)

## Pathways
* Glycosaminoglycan biosynthesis - chondroitin sulfate / dermatan sulfate (map00532)
* Metabolic pathways (map01100)

## Enzymes
* chondroitin-glucuronate 5-epimerase (EC 5.1.3.19)

## Orthologs
* chondroitin-glucuronate 5-epimerase (DSE, K01794): human DSE, DSEL

## Cross-references
* RHEA: 21087
